strontium chloride
Homo sapiens, Comparative Toxicogenomics Database, MeSH C025700

Strontium chloride binds to protein:
- ALPP (PMID 16815919)

Effects on cell and tissue processes:
- strontium chloride results in increased positive regulation of ATPase-coupled calcium transmembrane transporter activity (PMID 28721440)
